A compound

Properties
Formula: C15H22O6
Exact mass: 298.1416
Mol weight: 298.33

Classification
Pesticides > Obsolete pesticides > Others > Synergists

Name of this compound: Sesamex
KEGG compound C19146

Cross-references
CAS: 51-14-9
PubChem: 124489818
